A KEGG ortholog group

## Functional classification
- KEGG Orthology (KO) > Brite Hierarchies > Protein families: genetic information processing > Ribosome biogenesis
- KEGG Orthology (KO) > Brite Hierarchies > Protein families: genetic information processing > DNA replication proteins
- Ribosome biogenesis > Eukaryotic type > 90S particles > Other 90S particles
- DNA replication proteins > Eukaryotic type > DNA Replication Termination Factors > Other termination factors

This ortholog is Pin2-interacting protein X1.
KEGG ortholog K11135
Symbol: PINX1

## Genes in model organisms
- Homo sapiens (human): PINX1
- Mus musculus (house mouse): Pinx1
- Drosophila melanogaster (fruit fly): CG11180
- Caenorhabditis elegans (nematode): T23G7.3
- Saccharomyces cerevisiae (budding yeast): PXR1
- Arabidopsis thaliana (thale cress): AT1G63980
- Rattus norvegicus (rat): Pinx1
- Danio rerio (zebrafish): pinx1
- Schizosaccharomyces pombe (fission yeast): pxr1
- Oryza sativa japonica (Japanese rice): 4331462

## References
- Guglielmi B and Werner M. The yeast homolog of human PinX1 is involved in rRNA and small nucleolar RNA maturation, not in telomere elongation inhibition. J Biol Chem 277:35712-9 (2002) doi:10.1074/jbc.M205526200
- Chen G et al. C-terminal amino acids 290-328 of LPTS/PinX1 confer telomerase inhibition. Biochem Biophys Res Commun 398:683-9 (2010) doi:10.1016/j.bbrc.2010.06.136
